enviPath rule 1-MethylcarboxylCoA > 1-MethylenecarboxylCoA: [#6:3]([H])([H])([H])-[#6:2](-[#6:1]([H])([H])([H]))-[#6:4](-[#8-:5])=[O:6]>>[#6:3]([H])([H])([H])-[#6:2]-[#6:1]-[#6:4](-[#8-:5])=[O:6]

[#6:3]([H])([H])([H])-[#6:2](-[#6:1]([H])([H])([H]))-[#6:4](-[#8-:5])=[O:6]
[#6:3]([H])([H])([H])-[#6:2]-[#6:1]-[#6:4](-[#8-:5])=[O:6]